# Glucose-6-phosphatase (gene G6PC, UniProt P35575, HMDBP00376, locus 17q21); also called G-6-Pase, G6Pase, G6Pase-alpha, Glucose-6-phosphatase alpha

Organism: Homo sapiens
Type: enzyme
EC: 3.1.3.9
Location: Endoplasmic reticulum membrane; Multi-pass membrane protein
General function: Involved in catalytic activity
Specific function: Hydrolyzes glucose-6-phosphate to glucose in the endoplasmic reticulum. Forms with the glucose-6-phosphate transporter (SLC37A4/G6PT) the complex responsible for glucose production through glycogenolysis and gluconeogenesis. Hence, it is the key enzyme in homeostatic regulation of blood glucose levels.
Domains: PAP2 (PF01569)

## Reactions
reaction R01788 (experimental data)

## Pathways
Adipocytokine signaling pathway (map04920); Carbohydrate digestion and absorption (map04973); Congenital disorder of glycosylation CDG-IId (SMP00579); Fanconi-bickel syndrome (SMP00572); Fructose-1,6-diphosphatase deficiency (SMP00562); Galactose Metabolism (SMP00043); Galactose metabolism (map00052); Galactosemia (SMP00182); gluconeogenesis; GLUT-1 deficiency syndrome (SMP00580); Glycogen Storage Disease Type 1A (GSD1A) or Von Gierke Disease (SMP00374); Glycogenosis, Type IA. Von gierke disease (SMP00581); Glycogenosis, Type IB (SMP00573); Glycogenosis, Type IC (SMP00574); Glycogenosis, Type VII. Tarui disease (SMP00531); Glycolysis / Gluconeogenesis (map00010); Glycolysis / Gluconeogenesis (map00010); Glycolysis / Gluconeogenesis (map00010); Insulin signaling pathway (map04910); Lactose Synthesis (SMP00444); Phosphoenolpyruvate carboxykinase deficiency 1 (PEPCK1) (SMP00560); PI3K-Akt signaling pathway (map04151); Starch and sucrose metabolism (map00500); Triosephosphate isomerase (SMP00563)

## Associated metabolites
Glucose 6-phosphate; alpha-D-Glucose; Phosphate; D-Glucose; Water

## Gene Ontology
Biological process: small molecule metabolic process; gluconeogenesis; transmembrane transport; glucose homeostasis; cholesterol homeostasis; steroid metabolic process; regulation of gene expression; triglyceride metabolic process; glycogen catabolic process; multicellular organism growth; glycogen metabolic process; glucose transport; glucose 6-phosphate metabolic process; glucose-6-phosphate transport; urate metabolic process
Cellular component: integral to endoplasmic reticulum membrane
Component: cell part; membrane
Function: catalytic activity
Molecular function: phosphotransferase activity, alcohol group as acceptor; phosphate ion binding; glucose-6-phosphatase activity

## References
PMID 19159218, PMID 14702039, PMID 15489334, PMID 16959974, PMID 8211187, PMID 9705299, PMID 12093795, PMID 7573034, PMID 7623438, PMID 7655466, PMID 9001800, PMID 8733042, PMID 9700612, PMID 9700613, PMID 9506659, PMID 10094563, PMID 10447271, PMID 10070617, PMID 10748407, PMID 10612834, PMID 10738005, PMID 10874313, PMID 11058903, PMID 11058910, PMID 12373566, PMID 15542400